glycine biosynthesis I

Organism: Mycoplasma genitalium G37
Source: MgenCyc 16.0

Identifier: GLYSYN_PWY
Pathway class: Pathway
